ModelSEED biochemistry: compounds

Bipindoside (cpd05748): formula C29H44O10, charge 0, mass 552.0; SMILES C[C@@H]1O[C@@H](O[C@H]2CC[C@]3(C)[C@H]4[C@H](O)C[C@]5(C)[C@@H](C6=CC(=O)OC6)CC[C@]5(O)[C@@H]4CC[C@]3(O)C2)[C@H](O)[C@H](O)[C@@H]1O; InChIKey WRORFDCUNLGVJF-NKSXRMIXSA-N; KEGG C08851
Bryophyllin A (cpd05749): formula C26H32O8, charge 0, mass 472.0; SMILES CC12O[C@H]3C[C@@H](O1)[C@]1(C=O)[C@H]4[C@H](O)C[C@]5(C)[C@@H](c6ccc(=O)oc6)CC[C@]5(O)[C@@H]4CC[C@@]1(C3)O2; InChIKey BMRNQSAXDJQXEL-FILAMKEVSA-N; KEGG C08852
Bryotoxin A (cpd05750): formula C32H42O12, charge 0, mass 618.0; SMILES CC(=O)O[C@@H]1C[C@@H](C)O[C@@H](O[C@H]2CC[C@]3(C=O)[C@H]4[C@H](O)C(=O)[C@]5(C)[C@@H](c6ccc(=O)oc6)CC[C@]5(O)[C@@H]4CC[C@]3(O)C2)[C@H]1O; InChIKey KWKQJZASURFCDP-ZPARAVGQSA-N; KEGG C08853; MetaCyc CPD-22595
Calactin (cpd05751): formula C29H40O9, charge 0, mass 532.0; SMILES C[C@@H]1C[C@@H](O)[C@]2(O)O[C@@H]3C[C@@]4(C=O)[C@@H](CC[C@@H]5[C@@H]4CC[C@]4(C)[C@@H](C6=CC(=O)OC6)CC[C@]54O)C[C@H]3O[C@@H]2O1; InChIKey OWPWFVVPBYFKBG-SXDHXEJRSA-N; KEGG C08854
Calotropin (cpd05752): formula C29H40O9, charge 0, mass 532.0; SMILES C[C@@H]1C[C@H](O)[C@]2(O)O[C@@H]3C[C@@]4(C=O)[C@@H](CC[C@@H]5[C@@H]4CC[C@]4(C)[C@@H](C6=CC(=O)OC6)CC[C@]54O)C[C@H]3O[C@@H]2O1; InChIKey OWPWFVVPBYFKBG-NYVHBPEFSA-N; KEGG C08855
Thevetin B (cpd05753): formula C42H66O18, charge 0, mass 858.0; SMILES CO[C@H]1[C@H](O)[C@H](O[C@H]2CC[C@@]3(C)[C@H](CC[C@@H]4[C@@H]3CC[C@]3(C)[C@@H](C5=CC(=O)OC5)CC[C@]43O)C2)O[C@@H](C)[C@@H]1O[C@@H]1O[C@H](CO[C@@H]2O[C@H](CO)[C@@H](O)[C@H](O)[C@H]2O)[C@@H](O)[C@H](O)[C@H]1O; InChIKey GZVMBXDQUQRICT-RCGIHWJFSA-N; KEGG C08856
Cerbertin (cpd05754): formula C32H44O11, charge 0, mass 604.0; SMILES CO[C@@H]1[C@@H](O)[C@H](C)O[C@@H](O[C@H]2CC[C@@]3(C=O)[C@H](CC[C@@H]4[C@@H]3[C@@H]3O[C@@H]3[C@]3(C)[C@@H](C5=CC(=O)OC5)CC[C@]43O)C2)[C@H]1OC(C)=O; InChIKey NIVUJUXAQJVVHT-SXAYMNBUSA-N; KEGG C08857
Convallatoxin (cpd05755): formula C29H42O10, charge 0, mass 550.0; SMILES C[C@@H]1O[C@@H](O[C@H]2CC[C@]3(C=O)[C@H]4CC[C@]5(C)[C@@H](C6=CC(=O)OC6)CC[C@]5(O)[C@@H]4CC[C@]3(O)C2)[C@H](O)[C@H](O)[C@H]1O; InChIKey HULMNSIAKWANQO-JQKSAQOKSA-N; synonyms Strophanthidin 3-O-alpha-L-rhamnoside; KEGG C08858
Cymarin (cpd05756): formula C30H44O9, charge 0, mass 548.0; SMILES CO[C@H]1C[C@H](O[C@H]2CC[C@]3(C=O)[C@H]4CC[C@]5(C)[C@@H](C6=CC(=O)OC6)CC[C@]5(O)[C@@H]4CC[C@]3(O)C2)O[C@H](C)[C@H]1O; InChIKey XQCGNURMLWFQJR-ZNDDOCHDSA-N; synonyms Strophanthidin 3-O-beta-D-cymaroside; KEGG C08859
Decoside (cpd05757): formula C30H42O9, charge 0, mass 545.0; SMILES CO[C@H]1C[C@H](O[C@H]2CC[C@]3(C)C4=C(O)C(=O)[C@]5(C)[C@@H](C6=CC(=O)OC6)CC[C@]5(O)[C@@H]4CC[C@@H]3C2)O[C@@H](C)[C@@H]1O; InChIKey QKBSRWIVHXFMNA-OEKLXEDWSA-N; synonyms Decogenin 3-O-alpha-L-oleandroside; KEGG C08860
Diginatin (cpd05758): formula C41H64O15, charge 0, mass 796.0; SMILES C[C@H]1O[C@@H](O[C@H]2[C@@H](O)C[C@H](O[C@H]3[C@@H](O)C[C@H](O[C@H]4CC[C@@]5(C)[C@H](CC[C@@H]6[C@@H]5C[C@@H](O)[C@]5(C)[C@@H](C7=CC(=O)OC7)[C@@H](O)C[C@]65O)C4)O[C@@H]3C)O[C@@H]2C)C[C@H](O)[C@@H]1O; InChIKey AASCKLXRKILUGL-KDVLELMDSA-N; synonyms Diginatigenin 3-O-tridigitoxoside; KEGG C08861; MetaCyc CPD-22575
Digitalin (cpd05759): formula C36H56O14, charge 0, mass 712.0; SMILES CO[C@@H]1[C@@H](O)[C@H](O[C@H]2CC[C@@]3(C)[C@H](CC[C@@H]4[C@@H]3CC[C@]3(C)[C@@H](C5=CC(=O)OC5)[C@@H](O)C[C@]43O)C2)O[C@H](C)[C@@H]1O[C@@H]1O[C@H](CO)[C@@H](O)[C@H](O)[C@H]1O; InChIKey CKNOLMVLQUPVMU-YMMLYESFSA-N; synonyms Gitoxigenin 3-O-glucosyldigitaloside; KEGG C08862
Divaricoside (cpd05760): formula C30H46O8, charge 0, mass 534.0; SMILES CO[C@H]1C[C@H](O[C@H]2CC[C@@]3(C)[C@H](CC[C@@H]4[C@@H]3[C@H](O)C[C@]3(C)[C@@H](C5=CC(=O)OC5)CC[C@]43O)C2)O[C@@H](C)[C@@H]1O; InChIKey LEORFFVSVUWAEY-WJOPOJKJSA-N; synonyms Divaside; Sarmentogenin 3-O-alpha-L-oleandroside; KEGG C08863
Divostroside (cpd05761): formula C30H46O8, charge 0, mass 534.0; SMILES CO[C@H]1C[C@H](O[C@H]2CC[C@@]3(C)[C@H](CC[C@@H]4[C@@H]3[C@H](O)C[C@]3(C)[C@@H](C5=CC(=O)OC5)CC[C@]43O)C2)O[C@@H](C)[C@H]1O; InChIKey LEORFFVSVUWAEY-KKFKOBSISA-N; synonyms Sarmentogenin 3-O-alpha-L-diginoside; KEGG C08864
Eriocarpin (cpd05762): formula C29H38O11, charge 0, mass 562.0; SMILES C[C@@H]1C[C@@H](O)[C@]2(O)O[C@@H]3C[C@@]4(C)[C@@H](C[C@@H]5O[C@]56[C@@H]4[C@H](O)C(=O)[C@]4(C)[C@@H](C5=CC(=O)OC5)CC[C@]64O)C[C@H]3O[C@@H]2O1; InChIKey FKJNCBGJYUAKQQ-MBVMSADQSA-N; KEGG C08865
Hellebrigenin 3-acetate (cpd05764): formula C26H34O7, charge 0, mass 458.0; SMILES CC(=O)O[C@H]1CC[C@]2(C=O)[C@H]3CC[C@]4(C)[C@@H](c5ccc(=O)oc5)CC[C@]4(O)[C@@H]3CC[C@]2(O)C1; InChIKey VIOBLZMEZRNYRR-XDFZRXKSSA-N; KEGG C08867
Hellebrin (cpd05765): formula C36H52O15, charge 0, mass 724.0; SMILES C[C@@H]1O[C@@H](O[C@H]2CC[C@]3(C=O)[C@H]4CC[C@]5(C)[C@@H](c6ccc(=O)oc6)CC[C@]5(O)[C@@H]4CC[C@]3(O)C2)[C@H](O)[C@H](O)[C@H]1O[C@@H]1O[C@H](CO)[C@@H](O)[C@H](O)[C@H]1O; InChIKey DCSLTSSPIJWEJN-YRFFWODSSA-N; synonyms Hellebrigenin 3-O-glucosylrhamnoside; KEGG C08868
Helveticoside (cpd05766): formula C29H42O9, charge 0, mass 534.0; SMILES C[C@H]1O[C@@H](O[C@H]2CC[C@]3(C=O)[C@H]4CC[C@]5(C)[C@@H](C6=CC(=O)OC6)CC[C@]5(O)[C@@H]4CC[C@]3(O)C2)C[C@H](O)[C@@H]1O; InChIKey QBILRDAMJUPXCX-AGAUEGNUSA-N; synonyms Strophanthidin 3-O-beta-D-digitoxoside; KEGG C08869
Labriformidin (cpd05767): formula C29H36O11, charge 0, mass 560.0; SMILES C[C@@H]1CC(=O)[C@]2(O)O[C@@H]3C[C@@]4(C)[C@@H](C[C@@H]5O[C@]56[C@@H]4[C@H](O)C(=O)[C@]4(C)[C@@H](C5=CC(=O)OC5)CC[C@]64O)C[C@H]3O[C@@H]2O1; InChIKey WSTYKMSHUMUSAY-HBXZBPGDSA-N; KEGG C08870
Labriformin (cpd05768): formula C31H39NO10S, charge 0, mass 617.0; SMILES C[C@@H]1CC2(N=CCS2)[C@]2(O)O[C@@H]3C[C@@]4(C)[C@@H](C[C@@H]5O[C@]56[C@@H]4[C@H](O)C(=O)[C@]4(C)[C@@H](C5=CC(=O)OC5)CC[C@]64O)C[C@H]3O[C@@H]2O1; InChIKey BGKAKFOJZRBENJ-YWBLJHEQSA-N; KEGG C08871
Lanceotoxin A (cpd05769): formula C32H44O12, charge 0, mass 620.0; SMILES CC(=O)O[C@]12CC[C@@H]3[C@H](CC[C@]4(C)[C@@H](c5ccc(=O)oc5)CC[C@]34O)[C@@]1(C=O)CC[C@H](OC(=O)[C@H](O)[C@H](O)[C@@H](O)[C@H](C)O)C2; InChIKey IDZGCABQJKWSHL-GSMIIGJLSA-N; KEGG C08872
Lanceotoxin B (cpd05770): formula C32H44O11, charge 0, mass 604.0; SMILES CC(=O)O[C@]12CC[C@@H]3[C@H](CC[C@]4(C)[C@@H](c5ccc(=O)oc5)CC[C@]34O)[C@@]1(C=O)CC[C@H](O[C@@H]1O[C@@H](C)[C@H](O)[C@@H](O)[C@H]1O)C2; InChIKey IKNIMVNUBXHADS-YGGZPGJKSA-N; KEGG C08873
Lokundjoside (cpd05771): formula C29H44O10, charge 0, mass 552.0; SMILES C[C@@H]1O[C@@H](O[C@H]2CC[C@]3(C)[C@H]4[C@H](O)C[C@]5(C)[C@@H](C6=CC(=O)OC6)CC[C@]5(O)[C@@H]4CC[C@]3(O)C2)[C@H](O)[C@H](O)[C@H]1O; InChIKey WRORFDCUNLGVJF-WGLBOFLQSA-N; synonyms Bipindogenin 3-O-alpha-L-rhamnoside; Cuspidoside; KEGG C08874
Musaroside (cpd05772): formula C30H44O10, charge 0, mass 564.0; SMILES CO[C@H]1[C@@H](O)[C@@H](C)O[C@@H](O[C@H]2CC[C@@]3(C)[C@H](CC[C@@H]4[C@@H]3C(=O)[C@@H](O)[C@]3(C)[C@@H](C5=CC(=O)OC5)CC[C@]43O)C2)[C@@H]1O; InChIKey TYVPUZUDLFQZOP-CROJTKMBSA-N; synonyms Sarmutogenin 3-O-beta-D-digitaloside; KEGG C08875
Neriifolin (cpd05773): formula C30H46O8, charge 0, mass 534.0; SMILES CO[C@H]1[C@H](O)[C@H](O[C@H]2CC[C@@]3(C)[C@H](CC[C@@H]4[C@@H]3CC[C@]3(C)[C@@H](C5=CC(=O)OC5)CC[C@]43O)C2)O[C@@H](C)[C@@H]1O; InChIKey VPUNMTHWNSJUOG-BAOINKAISA-N; synonyms Digitoxigenin 3-(alpha-L-thevetoside); KEGG C08876
Rhodexin A (cpd05774): formula C29H44O9, charge 0, mass 536.0; SMILES C[C@@H]1O[C@@H](O[C@H]2CC[C@@]3(C)[C@H](CC[C@@H]4[C@@H]3[C@H](O)C[C@]3(C)[C@@H](C5=CC(=O)OC5)CC[C@]43O)C2)[C@H](O)[C@H](O)[C@H]1O; InChIKey HFMLTKBZNAPPNY-CEKKCSHUSA-N; synonyms Sarmentogenin 3-O-alpha-L-rhamnoside; KEGG C08877
Sarmentoloside (cpd05775): formula C29H44O11, charge 0, mass 568.0; SMILES C[C@@H]1O[C@@H](O[C@H]2CC[C@]3(CO)[C@H]4[C@H](O)C[C@]5(C)[C@@H](C6=CC(=O)OC6)CC[C@]5(O)[C@@H]4CC[C@]3(O)C2)[C@H](O)[C@H](O)[C@@H]1O; InChIKey BUGNRCRUPAIYMD-VBVNMADNSA-N; synonyms Sarmentologenin 3-O-(6-deoxy-alpha-L-taloside); KEGG C08878
Scillaren A (cpd05776): formula C36H52O13, charge 0, mass 692.0; SMILES C[C@@H]1O[C@@H](O[C@@H]2C=C3CC[C@@H]4[C@H](CC[C@]5(C)[C@@H](c6ccc(=O)oc6)CC[C@]45O)[C@@]3(C)CC2)[C@H](O)[C@H](O)[C@H]1O[C@@H]1O[C@H](CO)[C@@H](O)[C@H](O)[C@H]1O; InChIKey NXJOCELNFPGKIV-ARHXXGKOSA-N; synonyms Scillarenin 3-O-glucosylrhamnoside; KEGG C08879, G10018
Scilliroside (cpd05777): formula C32H44O12, charge 0, mass 620.0; SMILES CC(=O)O[C@@H]1C[C@]2(O)[C@H](CC[C@]3(C)[C@@H](c4ccc(=O)oc4)CC[C@@]32O)[C@@]2(C)CC[C@H](O[C@@H]3O[C@H](CO)[C@@H](O)[C@H](O)[C@H]3O)C=C12; InChIKey LSMIOFMZNVEEBR-ICLSSMQGSA-N; synonyms Scillirosidin 3-O-beta-D-glucoside; KEGG C08880
k-Strophanthoside (cpd05778): formula C42H64O19, charge 0, mass 872.0; SMILES CO[C@H]1C[C@H](O[C@H]2CC[C@]3(C=O)[C@H]4CC[C@]5(C)[C@@H](C6=CC(=O)OC6)CC[C@]5(O)[C@@H]4CC[C@]3(O)C2)O[C@H](C)[C@H]1O[C@@H]1O[C@H](CO)[C@@H](O[C@@H]2O[C@H](CO)[C@@H](O)[C@H](O)[C@H]2O)[C@H](O)[C@H]1O; InChIKey CTNPHHZPAJYPFO-QFLJTSPFSA-N; synonyms Strophanthidin 3-diglucosylcymarose; KEGG C08881
Thevetin A (cpd05779): formula C42H64O19, charge 0, mass 872.0; SMILES CO[C@H]1[C@H](O)[C@H](O[C@H]2CC[C@@]3(C=O)[C@H](CC[C@@H]4[C@@H]3CC[C@]3(C)[C@@H](C5=CC(=O)OC5)CC[C@]43O)C2)O[C@@H](C)[C@@H]1O[C@@H]1O[C@H](CO[C@@H]2O[C@H](CO)[C@@H](O)[C@H](O)[C@H]2O)[C@@H](O)[C@H](O)[C@H]1O; InChIKey WPNLWBRKPZXVGD-QMFRUYISSA-N; synonyms Cannogenin 3-O-gentiobiosylthevetoside; KEGG C08882
Uscharidin (cpd05780): formula C29H38O9, charge 0, mass 530.0; SMILES C[C@@H]1CC(=O)[C@]2(O)O[C@@H]3C[C@@]4(C=O)[C@@H](CC[C@@H]5[C@@H]4CC[C@]4(C)[C@@H](C6=CC(=O)OC6)CC[C@]54O)C[C@H]3O[C@@H]2O1; InChIKey YOCULAYFPPWLRI-OLEQQPCLSA-N; KEGG C08883
Vernadigin (cpd05781): formula C30H44O10, charge 0, mass 564.0; SMILES CO[C@@H]1C[C@H](O[C@H]2CC[C@]3(C=O)[C@H]4CC[C@]5(C)[C@@H](C6=CC(=O)OC6)[C@@H](O)C[C@]5(O)[C@@H]4CC[C@]3(O)C2)O[C@H](C)[C@@H]1O; InChIKey NAQIOLFTZRJOKV-OBDZMSMTSA-N; synonyms Strophadogenin 3-O-beta-D-diginoside; KEGG C08884
Agavoside A (cpd05782): formula C33H52O9, charge 0, mass 592.0; SMILES C[C@@H]1CC[C@@]2(OC1)O[C@H]1C[C@H]3[C@@H]4CC[C@H]5C[C@@H](O[C@@H]6O[C@H](CO)[C@H](O)[C@H](O)[C@H]6O)CC[C@]5(C)[C@H]4CC(=O)[C@]3(C)[C@H]1[C@@H]2C; InChIKey NVCUAFIUMZCPGV-RGIGLGGVSA-N; KEGG C08885
Asparagoside A (cpd05783): formula C33H54O8, charge 0, mass 578.0; reaction: UDP-glucose + Sarsasapogenin <=> UDP + H+ + Asparagoside A (rxn14076)
Avenacoside A (cpd05784): formula C51H82O23, charge 0, mass 1062.0; SMILES C[C@@H]1O[C@@H](O[C@H]2[C@H](O[C@H]3CC[C@@]4(C)C(=CC[C@H]5[C@@H]6C[C@@H]7O[C@]8(CC[C@@](C)(CO[C@@H]9O[C@H](CO)[C@@H](O)[C@H](O)[C@H]9O)O8)[C@@H](C)[C@@H]7[C@@]6(C)CC[C@@H]54)C3)O[C@H](CO)[C@@H](O[C@@H]3O[C@H](CO)[C@@H](O)[C@H](O)[C@H]3O)[C@@H]2O)[C@H](O)[C@H](O)[C@H]1O; InChIKey XNKSKPFVXMYCKU-QTPGKRPGSA-N; synonyms (3beta,22S,25S)-3-{[6-deoxy-alpha-L-mannopyranosyl-(1->2)-[beta-D-glucopyranosyl-(1->4)]-beta-D-glucopyranosyl]oxy}-22,25-epoxyfurost-5-en-26-yl beta-D-glucopyranoside; 3-O-{alpha-L-rhamnopyranosyl-(1->2)-[beta-D-glucopyranosyl-(1->4)]-beta-D-glucopyranoside}-26-O-beta-D-glucopyranoside; Nuatigenin 3-O-{alpha-L-rhamnopyranosyl-(1->2)-[beta-D-glucopyranosyl-(1->4)]-beta-D-glucopyranoside}-26-O-beta-D-glucopyranoside; nuatigenin 3-O-{alpha-L-rhamnopyranosyl-(1->2)-[beta-D-glucopyranosyl-(1->4)]-beta-D-glucopyranoside}-26-O-beta-D-glucopyranoside; KEGG C08887; MetaCyc CPD-15881; ChEBI 2937; reaction: H2O + Avenacoside A <=> D-Glucose + 26-desgluco-avenacoside A (rxn48757)